One subsystem of iECO111_1330, a genome-scale metabolic model of Escherichia coli O111:H- str. 11128: 4 reactions and 4 genes.

reaction | equation | compartment | EC | gene rule | PMID
Glyoxalate carboligase | 2 Glyoxylate + H+ → 2-Hydroxy-3-oxopropanoate + CO2 | cytosol | 4.1.1.47 | gcl [ECO111_0540] | -
Glycerate kinase | ATP + (R)-Glycerate → 3-Phospho-D-glycerate + ADP + H+ | cytosol | 2.7.1.31 | glxK [ECO111_0546] | -
Glycolate dehydrogenase (NAD) | Glyoxylate + H+ + Nicotinamide adenine dinucleotide - reduced → Glycolate + Nicotinamide adenine dinucleotide | cytosol | 1.1.1.79, 1.1.1.26, 1.1.1.29 | tiaE [ECO111_4373] or ycdW [ECO111_1310] | -
Glycolate dehydrogenase (NADP) | Glyoxylate + H+ + Nicotinamide adenine dinucleotide phosphate - reduced → Glycolate + Nicotinamide adenine dinucleotide phosphate | cytosol | 1.1.1.79 | ycdW [ECO111_1310] or tiaE [ECO111_4373] | -

Genes: gcl, glxK, tiaE, ycdW

Subsystem: Glyoxylate Metabolism